c16:1) in Acinetobacter baumannii ATCC 19606 = CIP 70.34 = JCM 6841
Subsystem of Curated model of A. baumannii ATCC 19606 (BioModels MODEL2406250008), a genome-scale metabolic model of Acinetobacter baumannii ATCC 19606 = CIP 70.34 = JCM 6841. It holds 2 reactions and 32 genes.

- Acetyl-[acyl-carrier protein] + 7 Malonyl-[acyl-carrier protein] + 13 NADPH => 13 NADP+ + Hexadecenoyl-[acyl-carrier protein] + 7 CO2 + 7 Acyl-carrier protein in the cytoplasm. synthesis of hexadecenoyl-[acyl-carrier protein] (EC 1.1.1.100, 1.3.1.9, 2.3.1.41, 2.3.1.180, 4.2.1.-), encoded by PROKKA_03462 and PROKKA_00604 and (PROKKA_03267 or PROKKA_02588 or PROKKA_02772 or PROKKA_00377) and PROKKA_00091 and PROKKA_02657.
- (9Z)-Hexadecenoic acid + 8 CoA + 7 FAD + 7 NAD+ + ATP => 8 Acetyl-CoA + 7 FADH2 + 7 NADH + AMP + Diphosphate in the cytoplasm. oxidation of hexadecenoic acid (EC 6.2.1.3, 1.3.99.-, 1.3.99.3, 1.3.99.13, 4.2.1.17, 1.1.1.35, 2.3.1.16, 2.3.1.9, 1.3.99.7), encoded by PROKKA_00477 and (PROKKA_03590 or PROKKA_02492 or PROKKA_00821) and PROKKA_02218 and (PROKKA_03336 or PROKKA_00914) and (PROKKA_02348 or PROKKA_01590 or PROKKA_03335) and (PROKKA_00996 or PROKKA_00568 or PROKKA_03338 or PROKKA_03672 or PROKKA_03728 or PROKKA_03089 or PROKKA_01638 or PROKKA_02023 or PROKKA_03742 or PROKKA_03721 or PROKKA_03671 or PROKKA_00204 or PROKKA_00821 or PROKKA_00997) and PROKKA_00822.

Genes: PROKKA_03462, PROKKA_00604, PROKKA_03267, PROKKA_02588, PROKKA_02772, PROKKA_00377, PROKKA_00091, PROKKA_02657, PROKKA_00477, PROKKA_03590, PROKKA_02492, PROKKA_00821, PROKKA_02218, PROKKA_03336, PROKKA_00914, PROKKA_02348, PROKKA_01590, PROKKA_03335, PROKKA_00996, PROKKA_00568, PROKKA_03338, PROKKA_03672, PROKKA_03728, PROKKA_03089, PROKKA_01638, PROKKA_02023, PROKKA_03742, PROKKA_03721, PROKKA_03671, PROKKA_00204, PROKKA_00997, PROKKA_00822